DTTP biosynthesis in Synechocystis sp. (strain ATCC 27184 / PCC 6803 / Kazusa)

Class: Pyrimidine metabolism

Member: Flavin-dependent thymidylate synthase, gene thyX (sll1635), UniProt P73053, EC 2.1.1.148
  dUMP + (6R)-5,10-methylene-5,6,7,8-tetrahydrofolate + NADPH + H(+) = dTMP + (6S)-5,6,7,8-tetrahydrofolate + NADP(+) [RHEA:29043]
  Cofactors: FAD
  Evidence for the pathway: by sequence model
